Silymarin
Cavia porcellus, Comparative Toxicogenomics Database, MeSH D012838

Interactions in context:
- Silymarin inhibits the reaction [Ethanol results in increased expression of ACTA2 protein] (PMID 24239723)
- Silymarin inhibits the reaction [Ethanol results in increased expression of CD14 mRNA] (PMID 24239723)
- Silymarin inhibits the reaction [Ethanol results in decreased expression of CLDN1 mRNA] (PMID 24239723)
- Silymarin inhibits the reaction [Ethanol results in increased expression of COL1A1 protein] (PMID 24239723)
- Silymarin inhibits the reaction [Ethanol results in increased activity of IKBKB protein] (PMID 24239723)
- Silymarin inhibits the reaction [Ethanol results in increased expression of IL6 protein] (PMID 24239723)
- Silymarin inhibits the reaction [Ethanol results in increased expression of LBP mRNA] (PMID 24239723)
- Silymarin inhibits the reaction [Ethanol results in increased expression of NFKBIA protein modified form] (PMID 24239723)
- Silymarin inhibits the reaction [Ethanol results in decreased expression of OCLN mRNA] (PMID 24239723)
- Silymarin inhibits the reaction [Ethanol results in decreased expression of RELA protein] (PMID 24239723)
- Silymarin inhibits the reaction [Ethanol results in increased expression of TGFB1 protein] (PMID 24239723)
- Silymarin inhibits the reaction [Ethanol results in decreased expression of TJP1 mRNA] (PMID 24239723)
- Silymarin inhibits the reaction [Ethanol results in increased expression of TLR4 mRNA] (PMID 24239723)
- Silymarin inhibits the reaction [Ethanol results in increased expression of TNF protein] (PMID 24239723)

Effects on cell and tissue processes:
- Silymarin inhibits the reaction [Ethanol affects positive regulation of interleukin-6 production], in Liver (PMID 24239723)
- Silymarin inhibits the reaction [Ethanol affects positive regulation of transforming growth factor beta1 production], in Liver (PMID 24239723)
- Silymarin inhibits the reaction [Ethanol affects positive regulation of tumor necrosis factor production], in Liver (PMID 24239723)
- Silymarin inhibits the reaction [Ethanol affects regulation of cytokine production involved in inflammatory response], in Liver (PMID 24239723)
